Tbc1d14: innate immunity interactions
Curated in InnateDB. Organism: Mus musculus.

Stat4 interacts with Tbc1d14 (transcriptional regulation; Tbc1d14 dna). chromatin immunoprecipitation array, CD4-positive helper T cell, PMID 19710469
Tbc1d14 interacts with Tal1 (physical association; Tbc1d14 dna). chromatin immunoprecipitation assay, hematopoietic progenitor cell, hematopoietic cell line, PMID 19346495